N-acetylneuraminate degradation in Bacillus subtilis (strain 168)

Class: Amino-sugar metabolism

Sub-pathway: D-fructose 6-phosphate from N-acetylneuraminate
Step 4 of 5: N-acetylglucosamine-6-phosphate deacetylase, gene nagA (BSU35010), UniProt O34450, EC 3.5.1.25
  N-acetyl-D-glucosamine 6-phosphate + H2O = D-glucosamine 6-phosphate + acetate [RHEA:22936] PMID:14557261
  Cofactors: a divalent metal cation
  Function: Involved in the first committed step in the biosynthesis of amino-sugar-nucleotides (PubMed:14557261). Catalyzes the hydrolysis of the N-acetyl group of N-acetylglucosamine-6-phosphate (GlcNAc-6-P) to yield glucosamine 6-phosphate and acetate (PubMed:14557261). Essential for growth on N-acetylglucosamine (PubMed:23667565).
  Evidence for the pathway: curator inference
Step 5 of 5: Glucosamine-6-phosphate deaminase 2, gene gamA (BSU02360), UniProt O31458, EC 3.5.99.6
  alpha-D-glucosamine 6-phosphate + H2O = beta-D-fructose 6-phosphate + NH4(+) [RHEA:12172]
  Function: Catalyzes the reversible isomerization-deamination of glucosamine 6-phosphate (GlcN6P) to form fructose 6-phosphate (Fru6P) and ammonium ion (By similarity). Required for growth on glucosamine and also provides the majority of GlcN6P deaminase activity during growth on N-acetylglucosamine (GlcNAc) (PubMed:23667565).
  Evidence for the pathway: by sequence model
Step 5 of 5: Glucosamine-6-phosphate deaminase 1, gene nagB (BSU35020), UniProt O35000, EC 3.5.99.6
  alpha-D-glucosamine 6-phosphate + H2O = beta-D-fructose 6-phosphate + NH4(+) [RHEA:12172] PMID:15755726
  Regulation: Activity decreases at high substrate concentrations, which may reflect substrate inhibition (PubMed:15755726). Unlike the E.coli enzyme, is not regulated by an allosteric mechanism (PubMed:15755726).
  Function: Catalyzes the reversible isomerization-deamination of glucosamine 6-phosphate (GlcN6P) to form fructose 6-phosphate (Fru6P) and ammonium ion.
  Evidence for the pathway: by sequence model
